araA to abfA operon
Bacillus subtilis 168, SubtiWiki

Genes in order:
1. araA (BSU_28800): L-arabinose isomerase
2. araB (BSU_28790): L-ribulokinase
3. araD (BSU_28780): L-ribulose-phosphate 4-epimerase
4. araL (BSU_28770): sugar phosphate phosphatase
5. araM (BSU_28760): glycerol-1-phosphate dehydrogenase
6. araN (BSU_28750): α-1,5-arabinooligosaccharide ABC transporter (sugar-binding protein)
7. araP (BSU_28740): -1,5-arabinooligosaccharide ABC transporter (integral membrane protein)
8. araQ (BSU_28730): -1,5-arabinooligosaccharide ABC transporter (integral membrane protein)
9. abfA (BSU_28720): alpha-L-arabinofuranosidase

Repressed by: araR, ccpA
Sigma factor: sigA
